An enzyme

[Reaction]
ATP + H2O + aliphatic sulfonate-[sulfonate-binding protein][side 1] = ADP + phosphate + aliphatic sulfonate[side 2] + [sulfonate-binding protein][side 1]

[Substrates]
ATP; H2O; aliphatic sulfonate-[sulfonate-binding protein][side 1]

[Products]
ADP; phosphate; aliphatic sulfonate[side 2]; [sulfonate-binding protein][side 1]

The enzyme described above: ABC-type aliphatic sulfonate transporter
EC 7.6.2.14
Class: Translocases > Catalysing the translocation of other compounds > Linked to the hydrolysis of a nucleoside triphosphate
Systematic name: ATP phosphohydrolase (ABC-type, aliphatic sulfonate-importing)
Also called: aliphatic sulfonate transporting ATPase; alkane sulfonate ABC transporter; aliphatic sulfonate ABC transporter; ssuACB (gene names)

[Comment]
ATP-binding cassette (ABC) type transporter, characterized by the presence of two similar ATP-binding domains/proteins and two integral membrane domains/proteins. The enzyme from the bacterium Escherichia coli K-12 interacts with an extracytoplasmic substrate binding protein and imports a broad range of aliphatic sulfonates for use as a source of sulfur.

[Orthologs]
sulfonate transport system ATP-binding protein (ssuB, K15555): E. coli ssuB

[History]
EC 7.6.2.14 created 2019

[References]
van Der Ploeg JR et al. The Escherichia coli ssuEADCB gene cluster is required for the utilization of sulfur from aliphatic sulfonates and is regulated by the transcriptional activator Cbl. J Biol Chem 274:29358-65 (1999) PMID:10506196
Kertesz MA. Bacterial transporters for sulfate and organosulfur compounds. Res Microbiol 152:279-90 (2001) PMID:11421275
Davidson AL et al. Structure, function, and evolution of bacterial ATP-binding cassette systems. Microbiol Mol Biol Rev 72:317-64, table of contents (2008) PMID:18535149
